A drug group

[Class]
- Antibacterial
- DG01787  Sulfonamide antibacterial
- DG01784  Short-acting sulfonamide

Name of this drug group: Sulfacetamide
KEGG drug group DG01124

[Members]
- D05947  Sulfacetamide (USP/INN)
- D00871  Sulfacetamide sodium (USP)  <US>

[Comment]
- ATC code: D10AF06 S01AB04
